# JAK1+JAK2
Organism: Homo sapiens
Identifier: complex of O60674_P23458

Regulation collected from pathway and interaction resources:
1. Signalling regulators without a cited paper, each activates JAK1+JAK2: IFNGR1, IFNGR2 [KEGG-MEDICUS]

Intercellular roles and location: adhesion, cell adhesion, intracellular, intracellular intercellular related, plasma membrane, receptor